Possible Homo sapiens genes, matched automatically to the figure's text: ARG2, CPA1, CPA2, ARG1

Caption: Arginine metabolic network. Arginine is primarily transported into cells by the arginine permease Can1 (), and once internalized, the bulk of arginine is transported into the vacuole by the Vba2 transporter (). Cytoplasmic arginine exerts positive (green) and negative (red) effects on gene expression encoding enzymes required for arginine utilization and catabolism, respectively. Both positive and negative regulation relies on the ArgM/Mcm1 complex, which in an arginine-dependent manner participates in activating the expression of the genes in green and repressing the genes in red. (Arginine utilization; bottom) Arginine is degraded to form glutamate. Arginine is initially degraded in the cytoplasm to form proline; this requires the concerted action of arginase (CAR1) and ornithine aminotransferase (CAR2) to form glutamate γ-semialdehyde, which spontaneously converts to Δ1-pyrroline-5-carboxylate (P5C). P5C is converted to proline by the PRO3 gene product. Cytoplasmic proline is transported into the mitochondria where it is converted back to P5C by proline oxidase (PUT1). Finally, the mitochondrial P5C is converted to glutamate by the PUT2 gene product. Whereas CAR1 and CAR2 are positively regulated by the presence of arginine (discussed below), the expression of PUT1 and PUT2 is induced by proline (; ). Proline binds directly to the transcription factor Put3, a member of the well-studied Zn(II)2Cys6 binuclear cluster family of transcriptional regulators (). The activation of Put3 requires no additional components and can be induced by certain proline analogs with an unmodified pyrrolidine ring (). Detailed structural analysis indicates that proline directly controls the regulatory properties of transcriptional activator, providing a clear demonstration of how metabolite recognition and transcriptional control can be directly coupled (). (Arginine biosynthesis; top) The first five steps of biosynthesis take place in the mitochondria (ARG2, ARG5,-6, ARG8, ARG7) and result in the synthesis of ornithine. ARG5,-6 encode the enzymes that catalyze the second and third steps and are translated into a pre-protein that is imported into mitochondria, where it is cleaved, resulting in separate proteins, i.e., N-acetylglutamate kinase (Arg6) and N-acetylglutamyl-phosphate reductase (Arg5) (). The first two enzymes in the pathway, N-acetylglutamate synthase (Arg2) and N-acetylglutamate kinase (Arg6), bind each other, forming a complex that is necessary for their stability and for feedback inhibition by arginine (, ; ). The ornithine synthesized in mitochondria is transported to the cytoplasm via the mitochondrial carrier protein Ort1 (), and the remaining steps are carried out in the cytoplasm. Carbomoyl phosphate reacts with ornithine to form arginine in three steps (ARG3, ARG1, ARG4). Carbomoyl phosphate is synthesized from CO2, ATP, and the amide nitrogen of glutamine in a reaction catalyzed by the arginine-specific carbomoyl phosphate synthetase, a heterodimeric enzyme composed of a small regulatory subunit (CPA1) and a catalytic subunit (CPA2).
Paper: Regulation of Amino Acid, Nucleotide, and Phosphate Metabolism in Saccharomyces cerevisiae. Per O. Ljungdahl, et al. Genetics. 2012 Mar;190(3):885-929. PMC3296254, F5
Pathway figure: Arginine metabolic network
